Enzyme: ULK1 (unc-51 like autophagy activating kinase 1)
Organism: Homo sapiens
Source: iPTMnet

Substrates (phosphorylation sites) (10):
- ATG13 (autophagy related 13): S355 (UniProt); PMID 21855797
- ATG4B (autophagy related 4B cysteine peptidase): S316 (UniProt); PMID 28821708
- ATG9A (autophagy related 9A): S14 (SIGNOR); S761 (SIGNOR); PMID 27934868, 25266655
- DENND3 (DENN domain containing 3): S472 (SIGNOR); S490 (SIGNOR); PMID 25925668
- FLCN (folliculin): S406 (UniProt); S537 (UniProt); S542 (UniProt); PMID 25126726
- FUNDC1 (FUN14 domain containing 1): S17 (SIGNOR); PMID 24671035
- PRKAA1 (protein kinase AMP-activated catalytic subunit alpha 1): S360 (neXtProt); S397 (neXtProt); S486 (neXtProt); T368 (neXtProt); T488 (neXtProt); PMID 21460634
- SEC23B (SEC23 homolog B, COPII component): S186 (SIGNOR); PMID 30596474
- SQSTM1 (sequestosome 1): S403 (UniProt); PMID 25040165
- ULK1 (unc-51 like autophagy activating kinase 1): T180 (RLIMS-P); PMID 21819378
